Characterised fungal biosynthetic genes: panepoxydone (FunBGCs)

Organism: Panus rudis CGMCC 5.34

Genes, in cluster order
- panI (WJQ78195.1; 457 aa, +): decarboxylase PanI

References: PMID 37852936